Module: Menaquinone biosynthesis, modified futalosine pathway
KEGG module M00931
Type: Pathway module

Reaction steps
(1) Chorismate => 3-[(1-Carboxyvinyl)oxy]benzoate. Chorismate <=> 3-[(1-Carboxyvinyl)oxy]benzoate + H2O (R10666, EC 4.2.1.151); catalysed by chorismate dehydratase (mqnA, K11782).
(2) 3-[(1-Carboxyvinyl)oxy]benzoate => 6-Amino-6-deoxyfutalosine. S-Adenosyl-L-methionine + 3-[(1-Carboxyvinyl)oxy]benzoate + H2O <=> 6-Amino-6-deoxyfutalosine + L-Methionine + HCO3- (R10667, EC 2.5.1.120); catalysed by aminodeoxyfutalosine synthase (mqnE, K18285).
(3) 6-Amino-6-deoxyfutalosine => Dehypoxanthine futalosine. 6-Amino-6-deoxyfutalosine + H2O <=> Dehypoxanthine futalosine + Adenine (R10668, EC 3.2.2.30); catalysed by adenosylhomocysteine/aminodeoxyfutalosine nucleosidase (K18284).
(4) Dehypoxanthine futalosine => Cyclic dehypoxanthine futalosine. Dehypoxanthine futalosine + S-Adenosyl-L-methionine <=> Cyclic dehypoxanthine futalosine + 5'-Deoxyadenosine + L-Methionine (R08588, EC 1.21.98.1); catalysed by cyclic dehypoxanthinyl futalosine synthase (mqnC, K11784).
(5) Cyclic dehypoxanthine futalosine => 1,4-Dihydroxy-6-naphthoate. Cyclic dehypoxanthine futalosine <=> 1,4-Dihydroxy-6-naphthoate + Glycerone (R08589, EC 4.1.99.29, 1.14.-.-); catalysed by 5,8-dihydroxy-2-naphthoate synthase (mqnD, K11785).

Required orthologs, block by block
(1) chorismate dehydratase (mqnA, K11782)
(2) aminodeoxyfutalosine synthase (mqnE, K18285)
(3) adenosylhomocysteine/aminodeoxyfutalosine nucleosidase (K18284)
(4) cyclic dehypoxanthinyl futalosine synthase (mqnC, K11784)
(5) 5,8-dihydroxy-2-naphthoate synthase (mqnD, K11785)

Logical definition
K11782 K18285 K18284 K11784 K11785

Pathways
* Ubiquinone and other terpenoid-quinone biosynthesis (map00130)
* Metabolic pathways (map01100)
* Biosynthesis of cofactors (map01240)
